Curated lipid reactions of one Mus musculus enzyme (SwissLipids):

- H2O + 1-(9Z-octadecenoyl)-sn-glycero-3-phospho-L-serine => H+ + sn-glycero-3-phosphoserine + (9Z)-octadecenoate [RHEA:40500]
- H2O + 1-(9Z-octadecenoyl)-sn-glycero-3-phospho-(1'-sn-glycerol) => (9Z)-octadecenoate + sn-glycero-3-phospho-(1'-sn-glycerol) + H+ [RHEA:44585]
- 1-(9Z-octadecenoyl)-sn-glycero-3-phospho-1D-myo-inositol + H2O => 1-(sn-glycero-3-phospho)-1D-myo-inositol + (9Z)-octadecenoate + H+ [RHEA:44589]
- 1-(9Z-octadecenoyl)-sn-glycero-3-phosphoethanolamine + H2O => H+ + (9Z)-octadecenoate + sn-glycero-3-phosphoethanolamine [RHEA:40896]
- 1-(9Z-octadecenoyl)-sn-glycero-3-phosphocholine + H2O => choline phosphate + H+ + 1-(9Z-octadecenoyl)-sn-glycerol [RHEA:41092]
- H2O + 2-(9Z)-octadecenoylglycerol => (9Z)-octadecenoate + H+ + glycerol [RHEA:38492]
- H2O + 1-hexadecanoyl-sn-glycero-3-phospho-L-serine => H+ + hexadecanoate + sn-glycero-3-phosphoserine [RHEA:44553]
- 1-hexadecanoylglycerol + H2O => hexadecanoate + H+ + glycerol [RHEA:39960]
- H2O + 1-octadecanoylglycerol => H+ + glycerol + octadecanoate [RHEA:38364]
- 1-(9Z)-octadecenoylglycerol + H2O => H+ + glycerol + (9Z)-octadecenoate [RHEA:38488]
- 1-eicosanoylglycerol + H2O => eicosanoate + glycerol + H(+) [RHEA:47073]
- 1-(11Z-eicosenoyl)-glycerol + H2O => (11Z)-eicosenoate + glycerol + H(+) [RHEA:58077]
- 1-arachidonoylglycerol + H2O => (5Z,8Z,11Z,14Z)-eicosatetraenoate + glycerol + H+ [RHEA:44729]
- 1-docosanoylglycerol + H2O => docosanoate + glycerol + H(+) [RHEA:58081]
- 1-(13Z-docosenoyl)-glycerol + H2O => (13Z)-docosenoate + glycerol + H(+) [RHEA:58085]
- 1-(7Z,10Z,13Z,16Z-docosatetraenoyl)-glycerol + H2O => (7Z,10Z,13Z,16Z)-docosatetraenoate + glycerol + H(+) [RHEA:58089]
- 1-(4Z,7Z,10Z,13Z,16Z,19Z-docosahexaenoyl)-glycerol + H2O => (4Z,7Z,10Z,13Z,16Z,19Z)-docosahexaenoate + glycerol + H(+) [RHEA:58093]
- 1-tetracosanoylglycerol + H2O => glycerol + H(+) + tetracosanoate [RHEA:58097]
- 1-(15Z-tetracosenoyl)-glycerol + H2O => (15Z)-tetracosenoate + glycerol + H(+) [RHEA:58101]
- 1-(9Z,12Z,15Z-octadecatrienoyl)-glycerol + H2O => (9Z,12Z,15Z)-octadecatrienoate + glycerol + H(+) [RHEA:58041]

The entry described above is Abhd12 (Lysophosphatidylserine lipase ABHD12, Q99LR1), Mus musculus.